Pathway figure: Antitumor mechanism of Tan IIA
Paper: The Anticancer Properties of Tanshinones and the Pharmacological Effects of Their Active Ingredients. Li Fu, et al. Front Pharmacol. 2020;11:193. PMC7098175, F2
Possible Homo sapiens genes, matched automatically to the figure's text: NOTCH1, CTNNB1, ATF6, BAD, SKP2, BAX, CTLA4, EIF2A, MMP9, STAT3, MTOR, FOXM1

Caption: The antitumor mechanism of Tan IIA. Tanshinone IIA inhibits cancer cell proliferation, induces differentiation and apoptosis through MAPK, AMPK/Skp2/Parkin, ER stress and mitochondrial pathway, inhibits of invasion and migration through Notch1/NF-κB signaling, induces of autophagy in cancer cells through PI3K/Akt/mTOR signaling pathway, and inhibits angiogenesis by inhibiting the activity of VEGF. The arrow represents the promotion effect, and the T area represents the inhibition effect.
